yqiA, acyl CoA esterase (Escherichia coli K-12)

Lipid-related gene in the LIPID MAPS Proteome Database (LMP007611). Gene ID 947488. UniProt P0A8Z7.

Synonyms: ECK3022; JW2999; yzzI
Summary: Esterase activity of YqiA was discovered in a high-throughput screen of purified proteins . [More information is available at EcoCyc: G7578].
Function: Displays esterase activity toward palmitoyl-CoA and pNP- butyrate. {ECO:0000269 PubMed:15808744}.
GO function: carboxylic ester hydrolase activity (IEA); hydrolase activity, acting on ester bonds (IDA)
GO process: metabolic process (IDA)
Domains: Alpha/Beta hydrolase fold; UPF0227/Esterase_YqiA